Pathway figure: Model for the role of PRDX-2 in regulation of IIS and arsenite resistance
Paper: A peroxiredoxin, PRDX-2, is required for insulin secretion and insulin/IIS-dependent regulation of stress resistance and longevity. Monika Oláhová, et al. Aging Cell. 2015 Aug;14(4):558-568. PMC4531070, Fig 6
Automatic matches of the figure's words to Caenorhabditis elegans gene names (unchecked): daf-28, daf-2, daf-16, hsf-1, skn-1, prdx-2

Caption: Model for the role of PRDX-2 in regulation of IIS and arsenite resistance. There is considerable complexity in the inputs and outputs of the DAF-2/insulin-like signalling pathway. This complexity is indicated by the coloured shading, with red signifying the aspects which require PRDX-2. PRDX-2 is required for the secretion of at least one insulin-like peptide, the DAF-2 agonist, DAF-28. DAF-2 signalling inhibits the activity of DAF-16, SKN-1 (Fig.A) and HSF-1. In the absence of PRDX-2, lower levels of insulin (DAF-28) secretion reduce the activity of DAF-2 (IIS) and hence increase the intestinal SKN-1 and DAF-16 activities sufficiently to increase arsenite resistance. However, further changes in IIS are required for DAF-16-dependent reprogramming of development (dauer) or fat metabolism. PRDX-2 is required for longevity at 15 °C, even when IIS is further reduced or the activity of IIS-inhibited transcription factors, DAF-16 or HSF-1 is genetically increased. This suggests that PRDX-2 promotes longevity at 15 °C independently from regulating IIS.
